Organism: Homo sapiens

Regulation collected from pathway and interaction resources:
- HNF1A (Hepatocyte nuclear factor 1-alpha) induces transcription of [this gene product] [TransmiR; PMID 18029763, 18492795, 22264233, 26221053, 28465351]
- HNF4A (Hepatocyte nuclear factor 4-alpha) induces transcription of [this gene product] [TransmiR; PMID 28217257, 28465351]
- GATA2 (Endothelial transcription factor GATA-2) induces transcription of [this gene product] [TransmiR; PMID 28011622]
- TGFB1 (Transforming growth factor beta-1 proprotein) represses transcription of [this gene product] [TransmiR; PMID 22264233]
- TP53 (Cellular tumor antigen p53) regulates transcription of [this gene product] [TransmiR; PMID 22264233]

Target: hsa-miR-194-5p
Identifier: MIMAT0000460